References for The Uncharacterized YjeO/YgiZ (YjeO/YgiZ) Family (TC 9.B.444)
============================================================

Zhu, N., S. Sun, F. Leng, W. Fan, J. Chen, J. Ma, H. He, G. Yang, and Y. Wang. (2022). Identification of Key Genes during Ca-Induced Genetic Transformation in by Combining Multi-Omics and Gene Knockout Techniques. Appl. Environ. Microbiol. 88: e0058722.